SPSB4 (Homo sapiens): relations recorded in Comparative Toxicogenomics Database
Pathway Commons computed the links between genes from records about chemicals. Many just mean that two genes share a chemical or a treatment in the cited papers.

SPSB4 has its expression controlled by NOG [PMID 27188386].
SPSB4 is affected by Arsenic [PMID 25304211]; CGP 52608 [PMID 28238834]; Resveratrol [PMID 23557933]; S-(1,2-dichlorovinyl)-L-cysteine [PMID 35811015]; acrylamide [PMID 28959563, 32763439]; arsenite(3-) [PMID 23974009]; benzo[a]pyrene [PMID 27901495]; dorsomorphin [PMID 27188386]; doxorubicin [PMID 29803840]; lipopolysaccharide [PMID 35811015]; mercury dibromide [PMID 26272509, 27188386]; panobinostat [PMID 26272509, 27188386]; phenylmercury acetate [PMID 26272509, 27188386]; sunitinib [PMID 31533062]; trichostatin A [PMID 26272509, 27188386]; valproic acid [PMID 21427059, 23179753, 24383497, 26272509, 27188386, 29154799].
SPSB4 is in a complex with RORA.